Pathway: protoheme biosynthesis
Organism: Helicobacter pylori (strain ATCC 700392 / 26695) (Campylobacter pylori)

Class: Porphyrin-containing compound metabolism

Sub-pathway: protoheme from protoporphyrin-IX
Step 1 of 1: Ferrochelatase, gene hemH (HP_0376), UniProt P56107, EC 4.98.1.1
  heme b + 2 H(+) = protoporphyrin IX + Fe(2+) [RHEA:22584]
  Location: Cytoplasm
  Evidence for the pathway: by sequence model
